Ccna2 (MGI:MGI:108069)
GO-CAM causal activity model. Organism: Mus musculus.

Annotated activities:
- Ccna2 acts causally upstream of or within positive regulation of DNA-templated transcription [genetic interaction: PMID 16137671]
- Ccna2 has protein binding; input Sertad1 [physical interaction: PMID 11331592]
- Ccna2 has protein binding; input Sertad2 [physical interaction: PMID 11331592]
- Ccna2 has protein kinase binding; input Cdk2 [physical interaction: PMID 11981756]
Other statements:
- Ccna2 (located in cytoplasm (part of heart)) [direct assay: PMID 15159393]
- Ccna2 (located in cytoplasm) [sequence orthology: PMID 23791195]
- Ccna2 (located in female pronucleus (part of animal zygote)) [direct assay: PMID 16137671]
- Ccna2 (located in male pronucleus (part of animal zygote)) [direct assay: PMID 16137671]
- Ccna2 (located in nucleus (part of heart)) [direct assay: PMID 15159393]
- Ccna2 (located in nucleus) [sequence orthology: PMID 16109376]
- Ccna2 (part of cyclin A2-CDK2 complex) [direct assay: PMID 7739547]